Organism: Homo sapiens

Ligands in cell-cell communication lists:
1. NPY (Pro-neuropeptide Y): listed by CellChatDB (via LIANA), CellChatDB v2, Cellinker (via LIANA), ConnectomeDB2025, LIANA consensus, OmniPath ligrecextra; NPY signalling; secreted signaling; KEGG: hsa04080; inferred from the human pair; PMID 17240481
2. PPY (Pancreatic polypeptide prohormone): listed by CellChatDB (via LIANA), CellChatDB v2, LIANA consensus, OmniPath ligrecextra; NPY signalling; secreted signaling; KEGG: hsa04080
3. PYY (Peptide YY): listed by CellChatDB (via LIANA), CellChatDB v2, LIANA consensus, OmniPath ligrecextra; NPY signalling; secreted signaling; KEGG: hsa04080
4. (-)-Morphine: listed by MetaLinksDB; metabolite binding; score 382
5. 2-Arachidonyl Glycerol ether: listed by MetaLinksDB; metabolite binding; score 205
6. ADCYAP1 (Pituitary adenylate cyclase-activating polypeptide): listed by NicheNet v1; predicted
7. ADM (Pro-adrenomedullin): listed by NicheNet v1; predicted
8. ADM2 (Protein ADM2): listed by NicheNet v1; predicted
9. AVP (Vasopressin-neurophysin 2-copeptin): listed by NicheNet v1; predicted
10. Acetaldehyde: listed by MetaLinksDB; metabolite binding; score 322
11. Adenosine: listed by MetaLinksDB; metabolite binding; score 237
12. Alfentanil: listed by MetaLinksDB; metabolite binding; score 273
13. Amitriptyline: listed by MetaLinksDB; metabolite binding; score 286
14. Amoxapine: listed by MetaLinksDB; metabolite binding; score 214
15. Amphetamine: listed by MetaLinksDB; metabolite binding; score 402
16. Anandamide: listed by MetaLinksDB; metabolite binding; score 211
17. CALCA (Calcitonin gene-related peptide 1): listed by NicheNet v1; predicted
18. CALCB (Calcitonin gene-related peptide 2): listed by NicheNet v1; predicted
19. CCK (Cholecystokinin): listed by ConnectomeDB2025; inferred from the human pair; PMID 35605991
20. CGA (Glycoprotein hormones alpha chain): listed by NicheNet v1; predicted
21. CRH (Corticotropin-releasing hormone): listed by NicheNet v1; predicted
22. Carvedilol: listed by MetaLinksDB; metabolite binding; score 274
23. Chlorpromazine: listed by MetaLinksDB; metabolite binding; score 267
24. Ciprofloxacin: listed by MetaLinksDB; metabolite binding; score 282
25. Clenbuterol: listed by MetaLinksDB; metabolite binding; score 276
26. Cyclohexylamine: listed by MetaLinksDB; metabolite binding; score 307
27. D-Mannose: listed by MetaLinksDB; metabolite binding; score 322
28. Desipramine: listed by MetaLinksDB; metabolite binding; score 280
29. Dopamine: listed by MetaLinksDB; metabolite binding; score 334
30. FSHB (Follitropin subunit beta): listed by NicheNet v1; predicted
31. GCG (Pro-glucagon): listed by NicheNet v1; predicted
32. GHRH (Somatoliberin): listed by NicheNet v1; predicted
33. GIP (Gastric inhibitory polypeptide): listed by NicheNet v1; predicted
34. Glycine: listed by MetaLinksDB; metabolite binding; score 283
35. Histamine: listed by MetaLinksDB; metabolite binding; score 374; metabolite activation
36. IAPP (Islet amyloid polypeptide): listed by NicheNet v1; predicted
37. INSL3 (Insulin-like 3): listed by NicheNet v1; predicted
38. LHB (Lutropin subunit beta): listed by NicheNet v1; predicted
39. Norepinephrine: listed by MetaLinksDB; metabolite binding; score 249
40. Nortriptyline: listed by MetaLinksDB; metabolite binding; score 286
41. Oxymetazoline: listed by MetaLinksDB; metabolite binding; score 270
42. PA(16:0/16:0): listed by MetaLinksDB; metabolite binding; score 322
43. PCSK1N (ProSAAS): listed by ConnectomeDB2025; inferred from the human pair; PMID 35605991
44. PE(16:0/16:0): listed by MetaLinksDB; metabolite binding; score 322
45. POMC (Pro-opiomelanocortin): listed by NicheNet v1; predicted
46. PTH (Parathyroid hormone): listed by NicheNet v1; predicted
47. PTHLH (Parathyroid hormone-related protein): listed by NicheNet v1; predicted
48. Palmitic acid: listed by MetaLinksDB; metabolite binding; score 467; metabolite activation
49. Polyoxyethylene 40 monostearate: listed by MetaLinksDB; metabolite binding; score 287
50. Prazosin: listed by MetaLinksDB; metabolite binding; score 366
51. Prostaglandin E1: listed by MetaLinksDB; metabolite binding; score 271
52. Prostaglandin E2: listed by MetaLinksDB; metabolite binding; score 309
53. RLN1 (Prorelaxin H1): listed by NicheNet v1; predicted
54. RLN2 (Prorelaxin H2): listed by NicheNet v1; predicted
55. RLN3 (Relaxin-3): listed by NicheNet v1; predicted
56. Retinal: listed by MetaLinksDB; metabolite binding; score 322
57. SCT (Secretin): listed by NicheNet v1; predicted
58. Serotonin: listed by MetaLinksDB; metabolite binding; score 310
59. TSHB (Thyrotropin subunit beta): listed by NicheNet v1; predicted
60. Tamsulosin: listed by MetaLinksDB; metabolite binding; score 325
61. Thioproperazine: listed by MetaLinksDB; metabolite binding; score 275
62. Thymidine: listed by MetaLinksDB; metabolite binding; score 205
63. Trazodone: listed by MetaLinksDB; metabolite binding; score 209
64. Trehalose: listed by MetaLinksDB; metabolite binding; score 322
65. VIP (VIP peptides): listed by NicheNet v1; predicted
66. Valsartan: listed by MetaLinksDB; metabolite binding; score 417; metabolite activation
67. beta-Ionone: listed by MetaLinksDB; metabolite binding; score 322

Receptor: GPR83
Protein name: G protein-coupled receptor 83